Three adipogenic transdifferentiation pathways
Transdifferentiation of Muscle Satellite Cells to Adipose Cells Using CRISPR/Cas9-Mediated Targeting of MyoD. Jingjuan Chen, et al. Methods Mol Biol. ;1889:25-41. PMC7092730, F1

Overview of the three adipogenic transdifferentiation pathways. The first strategy is to enforce or activate the canonical adipogenic pathway. The ultimate goal is to increase the expression level of adipogenic master genes Prdm16, Pparg as well as C/EBP. It could be directly manipulating these three genes or through indirect activation by chemical compounds (Thiazolidinediones or Bexarotene), molecules (EBF2, BMP2, or EHMT1), or microRNAs (miR-193b or miR-133). The second strategy is to suppress myogenic program in myoblasts. This strategy mostly focuses on the Pax7-MyoD/Myf5 cascade. It has been reported that MyoD acts through E2F4/p107/p130 regulating axis which in turn upregulates PRDM16. The third strategy involves other signaling pathways including DN MKK3, Msx1, Shp2, MAPK, IGF-1, as well as Wnt signaling pathways

Candidate Homo sapiens genes, from OCR of the figure and alias matching: MSX1, EBP, PRDM16, EBF2, BMP2, EHMT1, MIR193B, IGF1, PAX7, MYF5
